EC 1.2.1.42: hexadecanal dehydrogenase (acylating)

Other names: fatty acyl-CoA reductase
Class: Oxidoreductases (EC 1.-.-.-) > Acting on the aldehyde or oxo group of donors (EC 1.2.-.-) > With NAD(+) or NADP(+) as acceptor (EC 1.2.1.-)
Reaction catalysed:
- hexadecanal + NAD(+) + CoA = hexadecanoyl-CoA + NADH + H(+)
Rhea reactions: hexadecanal + NAD(+) + CoA = hexadecanoyl-CoA + NADH + H(+) (RHEA:19705)
Comments:
- Also acts, more slowly, on octadecanoyl-CoA.
